PE inhibits IL-1Beta-induced signaling cascade in human OA chondrocytes
Pomegranate extract inhibits the interleukin-1β-induced activation of MKK-3, p38α-MAPK and transcription factor RUNX-2 in human osteoarthritis chondrocytes. Zafar Rasheed, et al. Arthritis Res Ther. 2010;12(5):R195-R195. PMC2991031, F6

PE inhibits IL-1β-induced signaling cascade in human OA chondrocytes. The MAPKs are a group of signaling molecules that include the p38-MAPKs which are activated by upstream MAPK kinases MKK3 and MKK6. In human OA chondrocytes, IL-1β through IL-1R activates preferentially MKK3 which leads to the activation of p38-MAPK → RUNX2 pathway. Polyphenols rich PE inhibited the IL-1β-induced activation of MKK# and p38-MAPK in human OA chondrocytes. Breaking lines indicate reduced phosphorylation. IL-1R, IL-1β receptor; MAPK, mitogen-activated protein kinase; MKK, MAPK kinases; MMPs, matrix metalloproteinases; p, phosphorylation; PE, pomegranate extract; RUNX2, runt-related transcription factor-2.

Possible Homo sapiens genes, matched automatically to the figure's text: IL1R1, IL18, MAP2K3, MAP2K6, RUNX2
